Pathway figure: Schematic overview of terpenoid and flavonoid biosynthetic pathways
Paper: The Flavonoid Biosynthetic Enzyme Chalcone Isomerase Modulates Terpenoid Production in Glandular Trichomes of Tomato. Jin-Ho Kang, et al. Plant Physiol. 2014 Mar;164(3):1161-1174. PMC3938611, F1

Caption: Schematic overview of terpenoid and flavonoid biosynthetic pathways. The names of compounds and select enzymes (italicized) are as follows: ANS, anthocyanidin synthase; CDP-ME, 4-(cytidine 5′-diphospho)-2-C-methyl-d-erythritol; CDP-MEP, 2-phospho-4-(cytidine 5′-diphospho)-2-C-methyl-d-erythritol; CMK, 4-(cytidine 5′-diphospho)-2-C-methyl-d-erythritol kinase; DAHP, 3-deoxy-d-arabino-heptulosonate 7-phosphate; DFR, dihydroflavonol 4-reductase; DMAPP, dimethylallyl diphosphate; DXP, 1-deoxy-d-xylulose 5-phosphate; DXPS, DXP synthase; DXR, DXP reductoisomerase; F3H, flavanone 3-hydroxylase; FLS, flavonol synthase; FPP, farnesyl diphosphate; FPPS, FPP synthase; GPP, geranyl diphosphate; GPPS, GPP synthase; HDR, 4-hydroxy-3-methylbut-2-enyl diphosphate reductase; IPP, isopentenyl diphosphate; MCT, 2-C-methyl-d-erythritol 4-phosphate cytidylyltransferase; MTS, monoterpene synthase; PAL, Phe ammonia lyase; PEP, phosphoenolpyruvate; STS, sesquiterpene synthase. Note that although some sesquiterpenes in tomato are synthesized via the pathway (as shown for simplicity; ), most sesquiterpenes are derived from the cytosolic mevalonate pathway. [See online article for color version of this figure.]
